neoagarotriose (cpd23872) in ModelSEED biochemistry

formula C18H28O14, charge 0, mass 468.0; SMILES OC[C@H]1O[C@@H](O[C@H]2[C@H]3OC[C@@H]2O[C@@H](O)[C@H]3O)[C@H](O)[C@@H](O[C@@H]2O[C@H]3CO[C@@H]([C@@H]2O)[C@@H]3O)[C@H]1O; InChIKey WXKIUCLCGXDOFU-GXQORBKCSA-N

MetaCyc CPD-13435

Formed in:
- H2O [inside] + ATP [inside] + neoagarotriose [outside] => ADP [inside] + Phosphate [inside] + H+ [inside] + neoagarotriose [inside] (rxn18532, EC 3.6.3.18)
- H2O + agarohexaose <=> agarotriose + neoagarotriose (rxn22892, EC 3.2.1.158)